Alirocumab Drug Metabolism (SMP0128135)

Organism: Homo sapiens
Category: Metabolite Pathway / Metabolic

Compounds and other labels in the diagram
Amino acids; Protein